Gas6/Axl signaling promotes the immunosuppressive tumor microenvironment
Gas6/Axl Signaling Pathway in the Tumor Immune Microenvironment. Mai Tanaka, et al. Cancers (Basel). 2020 Jul;12(7):1850. PMC7408754, F2

The Gas6/Axl signaling promotes the immunosuppressive tumor microenvironment. Axl signaling modulates surface level expression of major histocompatibility complex I (MHC-I) and programmed death ligand-1 (PD-L1) on neoplastic cells. The Gas6/Axl signaling also promotes secretion of immunosuppressive chemokines, including CCL3-5, G-CSF, IL-3, IL-4, IL-6, IL-12_p70, TGFβ, and TNFα. In the context of the tumor immune microenvironment, the Gas6/Axl signaling promotes infiltration of macrophages, monocytes, and myeloid-derived suppressor cells (MDSCs), but decreases infiltration of CD4+ and CD8+ T-cells, and conventional dendritic cells in the tumor.

Possible Homo sapiens genes, matched automatically to the figure's text: CD4, CCL3, CCL4, CCL2
Possible Mus musculus genes, matched automatically to the figure's text: Cd4, Ccl3, Ccl4, Cxcl2, Ccl2
